Organism: Shewanella loihica (strain ATCC BAA-1088 / PV-4)

Sub-pathway: AMP from IMP
Step 1 of 2: Adenylosuccinate synthetase, gene purA (Shew_3291), UniProt A3QI59, EC 6.3.4.4
  IMP + L-aspartate + GTP = N(6)-(1,2-dicarboxyethyl)-AMP + GDP + phosphate + 2 H(+) [RHEA:15753]
  Cofactors: Mg(2+)
  Location: Cytoplasm
  Function: Plays an important role in the de novo pathway of purine nucleotide biosynthesis. Catalyzes the first committed step in the biosynthesis of AMP from IMP.
  Evidence for the pathway: by sequence model

Pathway: AMP biosynthesis via de novo pathway (purine metabolism) in Shewanella loihica (strain ATCC BAA-1088 / PV-4).
